RHEA:51392: serotonin + (9Z)-octadecenoyl-CoA = N-(9Z-octadecenoyl)-serotonin + CoA + H(+)

Participants:
- serotonin [serotonin(1+)]: CHEBI:350546; formula C10H13N2O, charge 1; SMILES [NH3+]CCc1c[nH]c2ccc(O)cc12
- (9Z)-octadecenoyl-CoA [oleoyl-CoA(4−)]: CHEBI:57387; formula C39H64N7O17P3S, charge -4; SMILES CCCCCCCC/C=C\CCCCCCCC(=O)SCCNC(=O)CCNC(=O)[C@H](O)C(C)(C)COP(=O)([O-])OP(=O)([O-])OC[C@H]1O[C@@H](n2cnc3c(N)ncnc32)[C@H](O)[C@@H]1OP(=O)([O-])[O-]
- N-(9Z-octadecenoyl)-serotonin [N-oleoylserotonin]: CHEBI:134064; formula C28H44N2O2, charge 0; SMILES CCCCCCCC/C=C\CCCCCCCC(=O)NCCc1c[nH]c2ccc(O)cc12
- CoA [coenzyme A(4−)]: CHEBI:57287; formula C21H32N7O16P3S, charge -4; SMILES CC(C)(COP(=O)([O-])OP(=O)([O-])OC[C@H]1O[C@@H](n2cnc3c(N)ncnc32)[C@H](O)[C@@H]1OP(=O)([O-])[O-])[C@@H](O)C(=O)NCCC(=O)NCCS
- H(+) [hydron]: CHEBI:15378; formula H, charge 1; SMILES [H+]
Reaction SMILES (left to right): [NH3+]CCC1=CNC2=CC=C(O)C=C12.CCCCCCCC/C=C\CCCCCCCC(=O)SCCNC(=O)CCNC(=O)[C@H](O)C(C)(C)COP(=O)([O-])OP(=O)([O-])OC[C@H]1O[C@@H](N2C=NC3=C2N=CN=C3N)[C@H](O)[C@@H]1OP(=O)([O-])[O-]>>CCCCCCCC/C=C\CCCCCCCC(=O)NCCC1=CNC2=C1C=C(O)C=C2.CC(C)(COP(=O)([O-])OP(=O)([O-])OC[C@H]1O[C@@H](N2C=NC3=C2N=CN=C3N)[C@H](O)[C@@H]1OP(=O)([O-])[O-])[C@@H](O)C(=O)NCCC(=O)NCCS.[H+]
Status: approved, chemically balanced.

Enzymes curated in Swiss-Prot (2 proteins, 1 organisms):
- Drosophila melanogaster (Fruit fly): speck, Arylalkylamine N-acetyltransferase 1 (Q94521; physiological direction left-to-right; experimental; PMID:25406072); AANATL2, Arylalkylamine N-acetyltransferase-like 2 (Q9VMG0; physiological direction left-to-right; experimental; PMID:24444601, PMID:26476413)

Literature: PMID:24444601
